3,7-dimethyl-1-propargylxanthine
Rattus norvegicus, Comparative Toxicogenomics Database, MeSH C057837

Interactions in context:
- 3,7-dimethyl-1-propargylxanthine binds to and results in decreased activity of ADORA1 protein (PMID 18313046)
- 3,7-dimethyl-1-propargylxanthine inhibits the reaction [Reserpine results in increased expression of FOS protein] (PMID 8577368)
